Pathway: S-adenosyl-L-methionine biosynthesis
Organism: Paraburkholderia phymatum (strain DSM 17167 / CIP 108236 / LMG 21445 / STM815) (Burkholderia phymatum)

Class: Amino-acid biosynthesis

Sub-pathway: S-adenosyl-L-methionine from L-methionine
Step 1 of 1: S-adenosylmethionine synthase, gene metK (Bphy_0078), UniProt B2JJY6, EC 2.5.1.6
  L-methionine + ATP + H2O = S-adenosyl-L-methionine + phosphate + diphosphate [RHEA:21080]
  Cofactors: Mg(2+), K(+)
  Location: Cytoplasm
  Evidence for the pathway: by sequence model
